Curated chemical-gene interactions, Comparative Toxicogenomics Database
Organism: Musca domestica

Interactions in context:
- the compound promotes the reaction [Carbaryl results in decreased activity of ACHE protein] (PMID 27988393)
- the compound promotes the reaction [Chlorpyrifos results in decreased activity of ACHE protein] (PMID 27988393)
- the compound promotes the reaction [Malathion results in decreased activity of ACHE protein] (PMID 27988393)
- the compound promotes the reaction [Monocrotophos results in decreased activity of ACHE protein] (PMID 27988393)
- the compound promotes the reaction [triazophos results in decreased activity of ACHE protein] (PMID 27988393)
- PARA gene mutant form results in decreased susceptibility to the compound (PMID 29183579)

Compound: decamethrin (MeSH C017180)
